Subunit: P2RX3
Organism: Homo sapiens

Complexes listed under this subunit:
1. P2RX3 x2 [PDB; PDB:5svp, PDB:5svl, PDB:6ah5, PDB:9ik1, PDB:5svk, PDB:5svm, PDB:6ah4]